Reaction: Protein S-(1-hydroxy-2-oxopropyl)-L-cysteine + H2O = H(+) + [Protein]-L-cysteine + lactate
Mass and charge balanced.

The same reaction in each source database:
- KEGG: Protein S-(1-hydroxy-2-oxopropyl)-L-cysteine + H2O <=> [Protein]-L-cysteine + Lactate

Names: protein-S-(1-hydroxy-2-oxopropyl)-L-cysteine hydrolase; protein deglycase
EC numbers: 3.5.1.124 (protein deglycase)
Source identifiers: KEGG R11564
MetaNetX MNXR114857
